External physical stimulation strategies and their role in bone regeneration
Alveolar Bone Regeneration: Smart Biomaterials and Physical Stimulation. Allen Zennifer, et al. J Biomed Mater Res B Appl Biomater. 2026 Apr;114(4). PMC13151742, F3

External physical stimulation strategies and their role in bone regeneration. Mechanical loading, magnetic fields, and ultrasound activate mechanotransduction pathways in bone cells, triggering signaling cascades such as Wnt/β-catenin, Smad, and MAPK. These pathways enhance endogenous secretion of growth factors (e.g., BMPs, VEGF, IGF-1) and cytokines, driving osteoblast differentiation, osteocyte activity, and mineralization while modulating the immune microenvironment to balance osteoclast and osteoblast functions. Collectively, these stimuli promote coordinated bone remodeling and regeneration. Created with BioRender.com

Text mining of the figure suggests these Homo sapiens genes: SMURF1, SMURF2, IGF1
